mdy, midway (Drosophila melanogaster)

Lipid-related gene in the LIPID MAPS Proteome Database (LMP009066). Gene ID 44887. UniProt Q960U8, Q7KT52.

Synonyms: CG13273; CG17937; CG17938; CG31991; CT39962; DGAT; Dgat1; Dmel\CG31991
Map Location: 36B1-36B2
Similarity: Belongs to the membrane-bound acyltransferase family. Sterol o-acyltransferase subfamily.
Subcellular Location: Endoplasmic reticulum membrane ; Multi-pass membrane protein .
GO function: diacylglycerol O-acyltransferase activity (IDA)
GO process: negative regulation of lipid storage (IDA); oogenesis (IMP); regulation of nurse cell apoptotic process (IMP); triglyceride biosynthetic process (IEA); wing disc development (IGI)
GO component: endoplasmic reticulum membrane (IEA); integral component of membrane (IEA)
Domains: Diacylglycerol O-acyltransferase 1; Membrane bound O-acyl transferase, MBOAT; Sterol O-acyltransferase, ACAT/DAG/ARE types